Pathway figure: A working model of root and shoot mechanisms in autoregulation of nodulation (AON)
Paper: Molecular mechanisms controlling legume autoregulation of nodulation. Dugald E. Reid, et al. Ann Bot. 2011 Oct;108(5):789-795. PMC3177682, F1
Text mining of the figure suggests these Homo sapiens genes: RIC1

Caption: A working model of root and shoot mechanisms in autoregulation of nodulation (AON). Legumes regulate nodulation in response to pre-existing infections and soil nitrogen levels. Nitrate induces the production of a nitrate-induced CLE peptide (NIC1; A) that acts locally in the root via the AON receptor kinase, NARK (B; or its orthologues in other species), to inhibit nodule progression (C). NARK may act in concert with other components to perceive NIC1. Rhizobia-induced CLE peptides (RICs) are induced at several stages of nodule development and may be transported via the xylem (D) to the shoot. In the shoot, NARK and possibly also CLV2, KLV and CRN are required for the perception of these putative ligands (E). Two kinase-associated protein phosphatases (KAPP1/2) are phosphorylated by NARK and in turn dephosphorylate the NARK kinase (F). An equilibrium of phosphorylation between these components may be required preceding the production of the shoot-derived inhibitor (SDI; G). SDI is transported via the phloem to the roots where it inhibits further nodule progression and cell divisions (H). A compound similar to SDI may also be involved in the nitrate pathway that acts locally to inhibit the progression of nodule formation (C).
